PARP1-Signalosome
Signalling relations curated in SPIKE. Organism: Homo sapiens.
PARP-1 binds to DNA strand breaks within seconds and
synthesizes poly(ADP-ribose) (PAR), attached to itself or other
acceptor proteins Following activation and dissociation
from damage sites, automodified PARP-1 assembles IKKg,
PIASy, and activated ATM into a short-lived nucleoplasmic signalosome.

Complex with members: PARP1, ATM, IKBKG, PIAS4